MNXR147301: ATP:cellobiose 6-phosphotransferase

Reaction: 6-phospho-beta-D-glucosyl-(1->4)-beta-D-glucose (MNXM1107797) + ADP (MNXM40333) = H(+) (MNXM1) + ATP (MNXM3) + beta-cellobiose (MNXM726890)
Mass and charge balanced.
EC numbers: 2.7.1.85 (beta-glucoside kinase)

The same reaction in each source database:
- MetaCyc BETA-GLUCOSIDE-KINASE-RXN: beta-D-cellobiose + ATP = H+ + beta-D-cellobiose 6'-phosphate + ADP
- ModelSEED rxn15196 (ATP:cellobiose 6-phosphotransferase; R01441; beta-D-glucoside kinase (phosphorylating); beta-glucoside kinase): ATP + beta-Cellobiose = ADP + H+ + cellobiose 6-phoshate
- VMH CELLBK: ATP + cellobiose => h + ADP + 6-Phospho-beta-D-glucosyl-(1,4)-D-glucose
